Schematic presentation of potential signaling network of HER2-NFKB-PI3 K-Akt-STAT3
Breast cancer adaptive resistance: HER2 and cancer stem cell repopulation in a heterogeneous tumor society. Nadire Duru, et al. J Cancer Res Clin Oncol. 2014;140(1):1-14. PMC3889683, F3

Schematic presentation of potential signaling network of HER2-NF-κB-PI3 K-Akt-STAT3. This signaling pathway is assumed based on the current literature, which, we believe, is activated by cellular adaptive response under anti-cancer chemo- and/or radio-therapy, and contributes to an adaptive resistance in cancer cells. Note that, the HER2-NF-κB-PI3 K-Akt-STAT3 pathway proposed here may be activated not only in the HER2-positive breast cancer but also activated in the HER2-negative cancer since HER2 transcription is shown to be induced by radiation and DNA-damaging anti-cancer modalities without HER2 gene copy enhancement

Candidate Homo sapiens genes, from OCR of the figure and alias matching: PLAU, PTPN13, RB1, MAP9, STAT3
